Relations of Homo sapiens ZBTB24 in Comparative Toxicogenomics Database, through Pathway Commons
Pathway Commons computed the links between genes from records about chemicals. Many just mean that two genes share a chemical or a treatment in the cited papers.

ZBTB24 has its expression controlled by NOG [PMID 27188386].
ZBTB24 is affected by (-)-demecolcine [PMID 23649840]; (S)-colchicine [PMID 24211769]; 17beta-estradiol [PMID 31614463]; 17beta-hydroxy-5alpha-androstan-3-one [PMID 29581250]; CGP 52608 [PMID 28238834]; N(alpha)-methyl-L-tryptophan [PMID 31054353]; Resveratrol [PMID 23557933]; Vincristine [PMID 23649840]; adenine [PMID 24211769]; aristolochic acid A [PMID 33212167]; atrazine [PMID 22378314]; benzo[a]pyrene [PMID 26238291]; bisphenol A [PMID 31601247]; cisplatin [PMID 24211769]; copper(II) sulfate [PMID 19549813]; crotonaldehyde [PMID 20471460]; cyclosporin A [PMID 25562108]; dorsomorphin [PMID 27188386]; ethyl methanesulfonate [PMID 23649840, 24211769]; etoposide [PMID 24211769]; formaldehyde [PMID 20655997]; hydroxyurea [PMID 24211769]; mercury dibromide [PMID 27188386]; methyl methanesulfonate [PMID 23649840, 24211769]; mitomycin C [PMID 24211769].
ZBTB24 is affected by naphthoquinone [PMID 23811387]; nickel atom [PMID 24768652, 25583101]; phenylmercury acetate [PMID 26272509, 27188386]; valproic acid [PMID 24935251, 25979313, 29154799]; vanadyl sulfate [PMID 16330358].
ZBTB24 is in a complex with RORA.